# DM
Organism: Homo sapiens
Source: Lambert2018, binding domain

Members (7):
- DMRT1, DMRT2, DMRT3, DMRTA1, DMRTA2, DMRTB1, DMRTC2